Reaction: UDP-D-galactose + alpha-L-Fucosyl-1,2-beta-D-galactosyl-1-benzyl <-> UDP + alpha-D-Galactosyl-1,3-alpha-L-fucosyl-1,2-beta-D-galactosyl-1-benzyl (SABIO-RK)

Dictyostelium discoideum: fucosylgalactoside 3-alpha-galactosyltransferase (EC 2.4.1.37), agtA (Q54RP0). Source: Specificity of a soluble UDP-galactose: fucoside alpha1,3-galactosyltransferase that modifies the cytoplasmic glycoprotein Skp1 in Dictyostelium (PMID 15123660).
  UDP-D-galactose + alpha-L-Fucosyl-1,2-beta-D-galactosyl-1-benzyl => UDP + alpha-D-Galactosyl-1,3-alpha-L-fucosyl-1,2-beta-D-galactosyl-1-benzyl; rate law Michaelis-Menten; pH 7.4, 22 °C; Km(alpha-L-Fucosyl-1,2-beta-D-galactosyl-1-benzyl) 0.00084 M, concentration(alpha-L-Fucosyl-1,2-beta-D-galactosyl-1-benzyl) 0 to 0.006 M, Vmax 3.333e-09 M s^-1, concentration(UDP-D-galactose) 3e-06 M
  alpha-L-Fucosyl-1,2-beta-D-galactosyl-1-benzyl + UDP-D-galactose => alpha-D-Galactosyl-1,3-alpha-L-fucosyl-1,2-beta-D-galactosyl-1-benzyl + UDP; rate law Michaelis-Menten; pH 7.4, 22 °C; concentration(UDP-D-galactose) 0 to 0.015 M, Km(UDP-D-galactose) 3.5e-06 M, concentration(alpha-L-Fucosyl-1,2-beta-D-galactosyl-1-benzyl) 0.0003 M